Pathway: lipoprotein biosynthesis (diacylglyceryl transfer)
Organism: Caldanaerobacter subterraneus subsp. tengcongensis (strain DSM 15242 / JCM 11007 / NBRC 100824 / MB4) (Thermoanaerobacter tengcongensis)

Class: Protein modification

Member: Phosphatidylglycerol--prolipoprotein diacylglyceryl transferase, gene lgt (TTE1744), UniProt Q8R980, EC 2.5.1.145
  L-cysteinyl-[prolipoprotein] + a 1,2-diacyl-sn-glycero-3-phospho-(1'-sn-glycerol) = an S-1,2-diacyl-sn-glyceryl-L-cysteinyl-[prolipoprotein] + sn-glycerol 1-phosphate + H(+) [RHEA:56712]
  Location: Cell membrane; Multi-pass membrane protein
  Function: Catalyzes the transfer of the diacylglyceryl group from phosphatidylglycerol to the sulfhydryl group of the N-terminal cysteine of a prolipoprotein, the first step in the formation of mature lipoproteins.
  Evidence for the pathway: by sequence model
